Galectin-4 (gene LGALS4, UniProt Q3T0D6, BMDBP01889)

Organism: Bos taurus
Type: enzyme
General function: Involved in sugar binding
Specific function: Galectin that binds lactose and a related range of sugars. May be involved in the assembly of adherens junctions (By similarity).

Associated metabolites:
Alpha-Lactose; Sucrose